Relations of Homo sapiens NOXO1 in Comparative Toxicogenomics Database, through Pathway Commons
Gene-to-gene relations here were derived automatically, often by joining two papers through a shared chemical. They need not mean that one gene acts on the other.

NOXO1 controls expression of SOD2 [PMID 21705328].
NOXO1 is affected by CH-223191 [PMID 28655636]; Delta(9)-tetrahydrocannabinol [PMID 29691375]; N(alpha)-methyl-L-tryptophan [PMID 31054353]; O-methyleugenol [PMID 32234424]; Resveratrol [PMID 23557933]; aflatoxin B1 [PMID 22100608]; benzo[a]pyrene [PMID 27901495, 32234424]; cisplatin [PMID 24865317, 27392435]; copper(II) sulfate [PMID 19549813]; paracetamol [PMID 29067470]; prothioconazole [PMID 35048155]; sunitinib [PMID 31533062]; valproic acid [PMID 29154799].